Glycan: (GlcNAc)2 (Man)3 (Asn)1
KEGG glycan G10650

[Properties]
- Mass: 892.8 (Asn)
- Composition: (GlcNAc)2 (Man)3 (Asn)1

[Cross-references]
- CCSD
- GlyTouCan: G94626GC
- JCGGDB: JCGG-STR026045
